References for The YedZ (YedZ) Family (TC 5.B.7)

Brokx, S.J., R.A. Rothery, G. Zhang, D.P. Ng, and J.H. Weiner. (2005). Characterization of an Escherichia coli sulfite oxidase homologue reveals the role of a conserved active site cysteine in assembly and function. Biochemistry 44: 10339-10348.
Drew, D., D. Sjöstrand, J. Nilsson, T. Urbig, C.N. Chin, J.W. de Gier, and G. von Heijne. (2002). Rapid topology mapping of Escherichia coli inner-membrane proteins by prediction and PhoA/GFP fusion analysis. Proc. Natl. Acad. Sci. USA 99: 2690-2695.
Hubert, R.S., I. Vivanco, E. Chen, S. Rastegar, K. Leong, S.C. Mitchell, R. Madraswala, Y. Zhou, J. Kuo, A.B. Raitano, A. Jakobovits, D.C. Saffran, and D.E. Afar. (1999). STEAP: a prostate-specific cell-surface antigen highly expressed in human prostate tumors. Proc. Natl. Acad. Sci. USA 96: 14523-14528.
Kleven, M.D., M. Dlakić, and C.M. Lawrence. (2015). Characterization of a Single b-type Heme, FAD, and Metal Binding Sites in the Transmembrane Domain of Six-transmembrane Epithelial Antigen of the Prostate (STEAP) Family Proteins. J. Biol. Chem. 290: 22558-22569.
Loschi, L., S.J. Brokx, T.L. Hills, G. Zhang, M.G. Bertero, A.L. Lovering, J.H. Weiner, and N.C. Strynadka. (2004). Structural and biochemical identification of a novel bacterial oxidoreductase. J. Biol. Chem. 279: 50391-50400.
von Rozycki, T., M.R. Yen, E.E. Lende, and M.H. Saier, Jr. (2004). The YedZ family: possible heme binding proteins that can be fused to transporters and electron carriers. J. Mol. Microbiol. Biotechnol. 8: 129-140.
Yang, D., G.E. Holt, M.P. Velders, E.D. Kwon, and W.M. Kast. (2001). Murine six-transmembrane epithelial antigen of the prostate, prostate stem cell antigen, and prostate-specific membrane antigen: prostate-specific cell-surface antigens highly expressed in prostate cancer of transgenic adenocarcinoma mouse prostate mice. Cancer Res 61: 5857-5860.
Zhang, X., K.H. Krause, I. Xenarios, T. Soldati, and B. Boeckmann. (2013). Evolution of the ferric reductase domain (FRD) superfamily: modularity, functional diversification, and signature motifs. PLoS One 8: e58126.